Abundance distribution of cell cycle proteins
Extensive Mass Spectrometry-based Analysis of the Fission Yeast Proteome. Jayantha Gunaratne, et al. Mol Cell Proteomics. 2013 Jun;12(6):1741-1751. PMC3675828, Fig. 3

Abundance distribution of cell cycle proteins. Proteins were mapped to the cell cycle pathway according to the KEGG database together with their abundance classes determined from the analysis of unsynchronized proliferating cells (A, Experiment 2). Proteins not identified in the PeptideAtlas are indicated in white.

Automatic matches of the figure's words to Homo sapiens gene names (unchecked): BUB3, RAD1, RAD17, BUB1, POP1, MRC1, ODS1, APC, APC2, PPA2, RBX1, SKP1, ORC2, ORC3, ORC5, PEF1, RAD21
